MNXR186948: reaction in the MetaNetX namespace

Reaction: 1H-Indole-3-acetic acid, 2,3-dihydro-3-hydroxy-2-oxo- + Glucosylated-Glucose-Acceptors = dioxindole-3-acetyl-3-O-beta-glucose
Not balanced or not checked.
Compounds:
- 1H-Indole-3-acetic acid, 2,3-dihydro-3-hydroxy-2-oxo- (MNXM4577; chebi:181565), C10H9NO4, charge 0, SMILES O=C(O)CC1(O)C(=O)NC2=C1C=CC=C2
- Glucosylated-Glucose-Acceptors (MNXM731054; seedM:cpd27171), C6H11O6*, charge 0, SMILES [*]OC1O[C@H](CO)[C@@H](O)[C@H](O)[C@H]1O
- dioxindole-3-acetyl-3-O-beta-glucose (MNXM482127; metacycM:CPD-9642), C16H18NO9, charge -1, SMILES O=C([O-])CC1(O[C@@H]2O[C@H](CO)[C@@H](O)[C@H](O)[C@H]2O)C(=O)NC2=C1C=CC=C2

The same reaction in each source database:
- ModelSEED rxn46577: 3-OH-2-oxindole-3-acetate + Glucosylated-Glucose-Acceptors = 3-(-O-beta-glucosyl)-dioxindole-3-acetate
